SUGT1P4-STRA6LP-CCDC180 (Homo sapiens): relations recorded in Comparative Toxicogenomics Database

SUGT1P4-STRA6LP-CCDC180 is affected by acrylamide [PMID 32763439]; aflatoxin B1 [PMID 27153756]; sunitinib [PMID 31533062].